A lipid-related gene of Macaca mulatta (LIPID MAPS Proteome Database).

KEGG pathways: Glycerophospholipid metabolism
GO function: hydrolase activity (IEA)
Domains: Alpha/Beta hydrolase fold; Phospholipase/carboxylesterase/thioesterase

The entry described above is LYPLA2, lysophospholipase II (Macaca mulatta).